(2-Aminobenzoyl)acetyl-CoA
KEGG compound C21452
Also called: 2-Aminobenzoylacetyl-CoA

Properties:
* Formula: C30H43N8O18P3S
* Exact mass: 928.1629
* Mol weight: 928.69

Reactions:
* (2-Aminobenzoyl)acetyl-CoA + H2O <=> (2-Aminobenzoyl)acetate + CoA (R11542, EC 3.1.2.32)
* S-Anthraniloyl-L-cysteinyl-protein + Malonyl-CoA <=> (2-Aminobenzoyl)acetyl-CoA + CO2 + S-Anthraniloyl-L-cysteinyl-protein (R11587, EC 2.3.1.262)
* Anthraniloyl-CoA + Malonyl-CoA <=> (2-Aminobenzoyl)acetyl-CoA + CoA + CO2 (R11588, EC 2.3.1.262)

Pathways:
* Phenazine biosynthesis (map00405)
* Metabolic pathways (map01100)
* Biosynthesis of secondary metabolites (map01110)

Modules:
* PQS (Pseudomonas quinolone signal) biosynthesis, anthranilate (+ octanoyl-CoA) => HHQ => PQS (M01065)

Cross-references:
* PubChem: 329728075
